# (R)-lactate hydro-lyase
KEGG reaction R09796

Equation:
(R)-Lactate <=> Methylglyoxal + H2O

Compounds:
* H2O (C00001, H2O)
* (R)-Lactate (C00256, C3H6O3)
* Methylglyoxal (C00546, C3H4O2)

Substrate-product pairs:
* (R)-Lactate / Methylglyoxal (RC02658)

Pathways:
* Pyruvate metabolism (map00620)
* Metabolic pathways (map01100)
* Microbial metabolism in diverse environments (map01120)

Enzymes:
* D-lactate dehydratase (EC 4.2.1.130)

Orthologs:
* D-lactate dehydratase / protein deglycase (hchA, K05523): E. coli hchA
* D-lactate dehydratase (DJ1D, K18881): Arabidopsis YLS5, DJ1D, DJ1F
* D-lactate dehydratase (GLX3, HSP31, K22211): budding yeast HSP31, SNO4, HSP33, HSP32

Cross-references:
* RHEA: 27757
